F21F3.3, Protein F21F3.3 (Caenorhabditis elegans)
=================================================

Lipid-related gene in the LIPID MAPS Proteome Database (LMP007795). Gene ID 172106. UniProt P91266.

Synonyms: CELE_F21F3.3
GO function: protein C-terminal S-isoprenylcysteine carboxyl O-methyltransferase activity (IEA)
GO component: endoplasmic reticulum (IEA); integral component of membrane (IEA)
Domains: Isoprenylcysteine carboxyl methyltransferase; Protein-S-isoprenylcysteine O-methyltransferase